Caption: Dual loop between autophagy lysosomal pathway and α-synuclein. (a) In physiological conditions, autophagy machinery participates in α-synuclein degradation through both macroautophagy and chaperone-mediated autophagy. The intracellular α-synuclein levels are maintained at basal conditions and exosomal α-synuclein release is low. (b) In pathological conditions, autophagy impairment leads to decreased α-synuclein clearance. Intracellular α-synuclein accumulates in the cells and participates in the α-synuclein aggregative process. To compensate for this defect, the cell attempts to eliminate α-synuclein through the exosomal pathway, inducing increased released α-synuclein amounts and cell-to-cell propagation of the protein. Reciprocally, accumulated pathological α-synuclein induces cell toxicity mediated in part by autophagy impairment, diving the cell into an endless cycle of dyshomeostasis. Hsc70: cytosolic chaperone heat-shock cognate 70kDa protein; CatD: Cathepsin D; CatB: Cathepsin B; GCase: β-glucocerebrosidase.
Paper: Autophagy in Synucleinopathy: The Overwhelmed and Defective Machinery. Marie-Laure Arotcarena, et al. Cells. 2019 Jun;8(6):565. PMC6627933, F1
Pathway figure: Dual loop between autophagy lysosomal pathway and Alpha-synuclein
